Propanoate metabolism in an organism that the file does not name
Subsystem of OptFlux repository model iRsp1095, a genome-scale metabolic model of an organism that the file does not name. It holds 23 reactions.

reaction | equation | compartment | EC | gene rule | PMID
RXN0679: acyl-CoA sythetase | ATP + Propanoate + CoA → Diphosphate + AMP + Propanoyl-CoA | cytosol | - | - | -
RXN0678: propionyl-CoA carboxylase | HCO3- + ATP + Propanoyl-CoA → H + (2S)-Methylmalonyl-CoA + Orthophosphate + ADP | cytosol | - | - | -
RXN0683: methylmalonyl-CoA epimerase/ethylmalonyl-CoA epimerase | (R)-Methylmalonyl-CoA ⇌ (2S)-Methylmalonyl-CoA | cytosol | - | - | -
RXN0696: phosphotransacetylase | Orthophosphate + Propanoyl-CoA ⇌ Propanoylphosphate + CoA | cytosol | - | - | -
RXN0695: acetate kinase | ATP + Propanoate ⇌ Propanoylphosphate + ADP | cytosol | - | - | -
RXN0688: methylmalonyl-CoA carboxy-lyase | L-erythro-3-Methylmalyl-CoA ⇌ Glyoxylate + Propanoyl-CoA | cytosol | - | - | -
RXN0689: methylmalonyl-CoA carboxy-lyase | Malyl-CoA ⇌ Glyoxylate + Acetyl-CoA | cytosol | - | - | -
RXN0693: isopropylmalate/homocitrate synthase | Acetyl-CoA + Pyruvate ⇌ Citramalyl-CoA | cytosol | - | - | -
RXN0694 | Citramalyl-CoA → L-erythro-3-Methylmalyl-CoA | cytosol | - | - | -
RXN0687: mesaconyl-CoA hydratase | H2O + Mesaconyl-CoA ⇌ L-erythro-3-Methylmalyl-CoA | cytosol | - | - | -
RXN0677 | 2-Oxobutanoate + H + Orthophosphate + 0.5 Oxygen → Propanoylphosphate + H2O + CO2 | cytosol | - | - | -
RXN0676 | H + (2S)-2-Isopropyl-3-oxosuccinate → 4-Methyl-2-oxopentanoate + CO2 | cytosol | - | - | -
RXN0691: methylmalonate-semialdehyde dehydrogenase | NAD + (S)-Methylmalonatesemialdehyde + CoA → NADH + Propanoyl-CoA + CO2 | cytosol | - | - | -
RXN0692: methylmalonate-semialdehyde dehydrogenase | NAD + 3-Oxopropanoate + CoA → NADH + Acetyl-CoA + CO2 | cytosol | - | - | -
RXN0690: Malyl-CoA thioesterase | Malyl-CoA + H2O → H + (S)-Malate + CoA | cytosol | - | - | -
RXN0680 | (R)-3-Hydroxybutanoyl-CoA → Crotonoyl-CoA + H2O | cytosol | - | - | -
RXN0681: crotonyl-CoA carboxylase/reductase | Crotonoyl-CoA + NADPH + CO2 ⇌ (2S)-Ethylmalonyl-CoA + NADP | cytosol | - | - | -
RXN0682: methylmalonyl-CoA epimerase/ethylmalonyl-CoA epimerase | (2S)-Ethylmalonyl-CoA ⇌ (2R)-Ethylmalonyl-CoA | cytosol | - | - | -
RXN0685: methylmalonyl-CoA mutase/ethylmalonyl-CoA mutase | (2R)-Ethylmalonyl-CoA ⇌ (2S)-methylsuccinyl-coA | cytosol | - | - | -
RXN0686: Methylsuccinyl-CoA dehydrogenase | NAD + (2S)-methylsuccinyl-coA ⇌ H + NADH + Mesaconyl-CoA | cytosol | - | - | -
RXN1072: crotonyl-CoA carboxylase/reductase | Crotonoyl-CoA + H + NADPH ⇌ NADP + Butanoyl-CoA | cytosol | - | - | -
RXN0684: methylmalonyl-CoA mutase/ethylmalonyl-CoA mutase | (R)-Methylmalonyl-CoA ⇌ Succinyl-CoA | cytosol | - | - | -
RXN1071: crotonyl-CoA carboxylase/reductase | Propenoyl-CoA + NADPH + CO2 → (2S)-Methylmalonyl-CoA + NADP | cytosol | - | - | -